Starch and sucrose metabolism in an organism that the file does not name
Subsystem of Published model iCB925, a genome-scale metabolic model of an organism that the file does not name. It holds 1 reaction and 3 genes.
The model file names no subsystems; reactions are grouped by the subsystem or pathway that their identifiers have in BiGG, VMH, KEGG or MetaCyc, so a group may be only a fragment of its pathway.

- h2o + malt → 2 glc-D in the cytoplasm. Alpha glucosidase (EC 3.2.1.20), encoded by Cbei_4655 or Cbei_4653 or Cbei_1443.